Biosynthesis pathway of l‐methionine in E
Systemic intracellular analysis for balancing complex biosynthesis in a transcriptionally deregulated Escherichia coli
l‐Methionine producer. Claudia Harting, et al. Microb Biotechnol. 2024 Mar;17(3). PMC10963904, F1

Biosynthesis pathway of l‐methionine in E.coli. Black arrows depict wild type enzymatic reaction. Thick arrows depict overexpressed enzymatic reactions of the engineered E. coli strains. Dotted arrow indicates more than one enzymatic reaction. Red cross indicates knockout. 2‐OXO, 2‑oxoglutarate; 3‑PG, 3‑phosphoglycerate; APS, adenosine phosphosulfate; ASP, l‐aspartate; CIT, citrate; Cys, l‑cysteine; Cysta, l‐cystathionine; F‐1,6‐BP, fructose‐1,6‐bisphosphate; F‐6‐P, fructose‐6‐phosphate; FUM, fumarate; G‐6‐P, glucose‐6‐phosphate; GLU, l‐glutamate; Gly, l‐glycine; GSH, reduced glutathione; GSSG, oxidized glutathione; HCys, l‐homocysteine; HSer, l‐homoserine; ICIT, Isocitrate; ILE, l‐isoleucine; LYS, l‐lysine; MAL, malate; Met, l‑methionine; MTA, methylthioadenosine; MTHF, 5‐methyltetrahydrofolate; OAA, oxaloacetate; OAcSer, O‐acetyl‐l‐serine; OSHS, O‑succinyl‐l‐homoserine; PAPS, phosphoadenosine phosphosulfate; PEP, phosphoenolpyruvate; PYR, pyruvate; S2‐, sulfide; S2O3 2‐, thiosulfate; SAH, S‐adenosyl‐l‐homocysteine; SAM, S‐adenosyl‐l‐methionine; Ser, l‐serine; SO3 2‐, sulfite; SO4 2‐, sulfate; SSC, S‐sulfo‐l‐cysteine; SUCC, succinate; SUCC‐CoA, succinyl‐coenzyme A; THF, tetrahydrofolate; THR, L‐threonine; ptsG encoding member of glucose‐specific phosphotransferase system, dgsA encoding transcriptional regulator of carbohydrate metabolism, pykAF encoding Pyruvate kinase I+II, pyc encoding pyruvate carboxylase, aspC encoding aspartate aminotransferase, thrA encoding aspartate kinase I, asd encoding aspartate‐semialdehyde dehydrogenase, metA encoding homoserine O‐succinyltransferase, metB encoding O‐succinylhomoserine lyase, metC encoding cystathionine β‐lyase, metH encoding cobalamin‐dependent methionine synthase, ygaZH encoding branched chain amino acid exporter, metK encoding methionine adenosyltransferase, metE encoding cobalamin‐independent methionine synthase, metL encoding bifunctional aspartate kinase II/homoserine dehydrogenase II, metJ encoding transcriptional methionine repressor, serA encoding phosphoglycerate dehydrogenase, serC encoding phosphoserine aminotransferase, serB encoding phosphoserine phosphatase, glyA encoding serine hydroxymethyltransferase, gcvT encoding aminomethyltransferase, gcvH encoding glycine cleavage system H protein, gcvP encoding glycine decarboxylase, metF encoding 5,10‐methylenetetrahydrofolate reductase, cysE encoding serine acetyltransferase, cysK encoding cysteine synthase A, cysM encoding cysteine synthase B, cysDN encoding sulfate adenylyltransferase, cysC encoding adenylyl‐sulfate kinase, cysH encoding phosphoadenosine phosphosulfate reductase, cysIJ encoding sulfite reductase, pspE encoding thiosulfate sulfurtransferase, grxA encoding reduced glutaredoxin 1

Automatic matches of the figure's words to Homo sapiens gene names (unchecked): PAEP, PREP, PTPN22, DGCR5, PTS, ATP8A2, KLK3, SH2B2, ACP7, PGPEP1, SHMT2, REG3A, ASAP2, MRPS30, PAPOLA, PDAP1, TUSC2, ASAP1, PHGDH, ACSM3, XS, GUCY2C, MAL, MRTFA, TIRAP, ARSD
